Organism: Bos taurus
Type: enzyme
EC: 7.2.1.3
General function: Involved in iron ion binding
Specific function: Secretory vesicle-specific electron transport protein.

## Associated metabolites
Iron; Heme

Protein: Cytochrome b561 (gene CYB561, UniProt P10897, BMDBP01538)